isepamicin
Homo sapiens, Comparative Toxicogenomics Database, MeSH C016927

Isepamicin results in increased expression of protein mutant form:
- PKD2 (PMID 15001556)
